Fibroblast Growth Factor 21 Response in a Preclinical Alcohol Model of Acute-on-Chronic Liver Injury
Fibroblast Growth Factor 21 Response in a Preclinical Alcohol Model of Acute-on-Chronic Liver Injury. Grigorios Christidis, et al. Int J Mol Sci. 2021 Aug;22(15):7898. PMC8348955, F11

Suggested alternative pathway for bile acid synthesis regulation upon ethanol challenge. Dashed lines for induction and repression represent literature knowledge (Pathways A and B), and straight lines indicate the results of the current study.

Candidate Homo sapiens genes, from OCR of the figure and alias matching: PPARA, FGF21, CYP7A1, FGFR1, KLB, FGFR4, SREBF1, MTOR, FGF19
Candidate Mus musculus genes, from OCR of the figure and alias matching: Ppara, Fgf21, Cyp7a1, ba, Fgfr1, Klb, Fgfr4, Srebf1, Mtor, It
